Organism: Rattus norvegicus

Components:
- Scnn1a (Epithelial sodium channel subunit alpha, UniProt P37089)
- Scnn1b (Epithelial sodium channel subunit beta, UniProt P37090)
- Scnn1g (Epithelial sodium channel subunit gamma, UniProt P37091)

Antagonists: amiloride (CHEBI:2639); zinc ion (Zn2+, CHEBI:29105)
Evidence: physical interaction evidence used in manual assertion (ECO:0000353); intact:EBI-11422098
References: PMID 24043776, PMID 12136275, PMID 16423824, PMID 15821171, PMID 21775436

Complex: Amiloride-sensitive sodium channel complex, alpha-beta-gamma
Complex Portal accession: CPX-314
Also called: Epithelial sodium channel complex, alpha-beta-gamma variant; Epithelial Na+ channel complex, alpha-beta-gamma variant; Amiloride-sensitive Na+ channel complex, alpha-beta-gamma variant; Amiloride-sensitive sodium channel, ENaC; ENaC complex, alpha-beta-gamma variant

Inward cation channel with high sodium selectivity but also permeable to lithium. Activated under low extracellular sodium concentrations and self-inhibited by high extracellular sodium concentrations. Activation is dependent on proteolytic cleavage of alpha and gamma subunits, post-translational modifications (such as glycosylation of beta subunit and palmitoylation) and possibly cyclic nucleotides that lift self-inhibition. Regulated by hormones such as aldosterone and vasopressin and inhibited by the diuretic amiloride. Although the channel activity itself is not voltage-gated, ameloride-sensitivity may be voltage-dependent. Channel gating and conductance are comparatively slow. Plays an essential role in electrolyte and blood pressure homeostasis, but also in airway surface liquid (ASL) homeostasis, which is important for proper clearance of mucus and pathogens. Mutations leading to a loss of ASL homeostatis are a trigger for cystic fibrosis. The inward sodium transport may trigger action potentials in neurons by gradually depolarizing membrane potentials. In nephrons may also be activated by shear stress potentially changing the conformation of the bulky extracellular loop or the transmembrane domains and thereby increasing channel opening times. May also play a role in salt and sour taste perception. Found in the apical membrane of many epithelial cell types, especially in the Aldosterone Sensitive Distal Nephron (ASDN), kidney, colon, lung and sweat glands but also in heart, liver, pancreas, skeletal muscle and blood leukocytes. Also expressed in vascular endothelia where their mechanical properties and function differ from epithelial sodium channels (ENaCs) in other tissues: vascular endothelia are ‘leaky’, allowing passive sodium transport through the membrane. Here, ENaCs are activated by increased external sodium concentrations that enhances the sodium influx into the cell. May stabilize F-actin through strengthening of the inter-subunits.

Properties: The stoichiometry is uncertain and could be heterotrimeric, heterohexameric, heterononameric with equal ratios for the three subunits or heterotetrameric with alpha-beta-gamma ratio of 2:1:1. The beta and gamma subunits regulate the channel activity and the alpha subunit regulates channel conductance. Transmembrane domain (TM) 1 lines the plasma membrane, TM2 lines the channel.

Gene Ontology: sensory perception of salty taste (GO:0050914); sensory perception of sour taste (GO:0050915); sodium ion import across plasma membrane (GO:0098719); cellular response to aldosterone (GO:1904045); cellular sodium ion homeostasis (GO:0006883); regulation of blood pressure (GO:0008217); ligand-gated sodium channel activity (GO:0015280); cyclic nucleotide binding (GO:0030551); sodium ion binding (GO:0031402); lithium ion binding (GO:0031403); sodium channel complex (GO:0034706); cellular response to vasopressin (GO:1904117); zinc ion binding (GO:0008270); plasma membrane (GO:0005886)